Pathway: lipid IV(A) biosynthesis
Organism: Xylella fastidiosa (strain M23)

Class: Glycolipid biosynthesis

Sub-pathway: lipid IV(A) from (3R)-3-hydroxytetradecanoyl-[acyl-carrier-protein] and UDP-N-acetyl-alpha-D-glucosamine
Step 4 of 6: UDP-2,3-diacylglucosamine hydrolase, gene lpxH (XfasM23_2070), UniProt B2I9U7, EC 3.6.1.54
  UDP-2-N,3-O-bis[(3R)-3-hydroxytetradecanoyl]-alpha-D-glucosamine + H2O = 2-N,3-O-bis[(3R)-3-hydroxytetradecanoyl]-alpha-D-glucosaminyl 1-phosphate + UMP + 2 H(+) [RHEA:25213]
  Cofactors: Mn(2+)
  Location: Cell inner membrane; Peripheral membrane protein; Cytoplasmic side
  Function: Hydrolyzes the pyrophosphate bond of UDP-2,3-diacylglucosamine to yield 2,3-diacylglucosamine 1-phosphate (lipid X) and UMP by catalyzing the attack of water at the alpha-P atom. Involved in the biosynthesis of lipid A, a phosphorylated glycolipid that anchors the lipopolysaccharide to the outer membrane of the cell.
  Evidence for the pathway: by sequence model
Step 6 of 6: Tetraacyldisaccharide 4'-kinase, gene lpxK (XfasM23_0354), UniProt B2I804, EC 2.7.1.130
  a lipid A disaccharide + ATP = a lipid IVA + ADP + H(+) [RHEA:67840]
  Evidence for the pathway: by sequence model
